Organism: Pseudomonas aeruginosa PAO1
Location: Cytoplasmic
General function: proteolysis, bacterial-type flagellum-dependent swarming motility, cellular response to antibiotic, single-species biofilm formation, single-species biofilm formation on inanimate substrate
Specific function: serine-type endopeptidase activity, peptidase activity

Reactions:
a protein + H2O => a peptide

Gene Ontology:
Function: serine-type endopeptidase activity; peptidase activity
Process: proteolysis; bacterial-type flagellum-dependent swarming motility; cellular response to antibiotic; single-species biofilm formation; single-species biofilm formation on inanimate substrate

Protein: ClpP protease ti (clpP, PA1801)